Complex: LAS1 RNA processome complex
Organism: Saccharomyces cerevisiae S288C
Complex Portal accession: CPX-3384
Also called: LAS1-GRC3-RAT1-RAI1 complex

Endonuclease responsible for the removal of the second internal transcribed spacer region (ITS2) from 35S pre-ribosomal RNA, located between the 5.8S and 25S rRNA. LAS1 within this complex functions as RNA endonuclease, which cleaves at site C2, yielding a 2′,3′ cyclic phosphate at the 7S pre-rRNA and a hydroxyl group at the 5′ end of the 26S pre-rRNA. Subsequently, GRC3, phosphorylates 26S pre-rRNA at its free 5′-OH group, allowing the associated RAT1 5′ to 3′ exonuclease and its co-factor RAI1 to trim 26S pre-rRNA to 25′S pre-rRNA.

Gene Ontology: atp binding (GO:0005524); Las1 complex (GO:0090730); rrna binding (GO:0019843); 5'-3' exoribonuclease activity (GO:0004534); RNA pyrophosphohydrolase activity (GO:0034353); nucleus (GO:0005634); cleavage in ITS2 between 5.8S rRNA and LSU-rRNA of tricistronic rRNA transcript (SSU-rRNA, 5.8S rRNA, LSU-rRNA) (GO:0000448)

Components:
- the complex RAT1-RAI1 RNA polymerase II termination complex (CPX-1332)
- LAS1 (Protein LAS1, UniProt P36146), 2 copies
- GRC3 (Polynucleotide 5'-hydroxyl-kinase GRC3, UniProt Q07845), 2 copies

All protein subunits: GRC3, LAS1, RAI1, RAT1
EC: 3.1.13, 3.6.1, 2.7.1
Evidence: physical interaction evidence used in manual assertion (ECO:0000353); intact:EBI-1551805
References: PMID 26638174